malate dehydrogenase (oxaloacetate-decarboxylating)
EC 1.1.1.38
Class: Oxidoreductases > Acting on the CH-OH group of donors > With NAD+ or NADP+ as acceptor
Systematic name: (S)-malate:NAD+ oxidoreductase (oxaloacetate-decarboxylating)
Also called: 'malic' enzyme (ambiguous); pyruvic-malic carboxylase (ambiguous); NAD+-specific malic enzyme; NAD+-malic enzyme; NAD+-linked malic enzyme

[Reaction]
(1) (S)-malate + NAD+ = pyruvate + CO2 + NADH
(2) oxaloacetate = pyruvate + CO2

[Reactions in KEGG]
(S)-Malate + NAD+ <=> Pyruvate + CO2 + NADH + H+ (R00214)
Oxaloacetate <=> Pyruvate + CO2 (R00217)

[Substrates]
(S)-malate; NAD+; oxaloacetate

[Products]
pyruvate; CO2; NADH

[Pathways]
Pyruvate metabolism (map00620)

[Comment]
Unlike EC 1.1.1.39, malate dehydrogenase (decarboxylating), this enzyme can also decarboxylate oxaloacetate. cf. EC 1.1.1.40, malate dehydrogenase (oxaloacetate-decarboxylating) (NADP+).

[Orthologs]
malate dehydrogenase (oxaloacetate-decarboxylating) (ME2, sfcA, K00027): human ME2; budding yeast MAE1; E. coli maeA

[History]
EC 1.1.1.38 created 1961

[References]
KAUFMAN S et al. Biosynthesis of dicarboxylic acids by carbon dioxide fixation. V. Further study of the "malic" enzyme of Lactobacillus arabinosus. J Biol Chem 192:301-12 (1951) PMID:14917678
Yamaguchi M. Studies on regulatory functions of malic enzymes. IV. Effects of sulfhydryl group modification on the catalytic function of NAD-linked malic enzyme from Escherichia coli. J Biochem 86:325-33 (1979) PMID:225306
